EC 2.7.7.84: 2'-5' oligoadenylate synthase (BRENDA) (part 1 of 2)

Hartmann, R.; Justesen, J.; Sarkar, S.N.; Sen, G.C.; Yee, V.C. Crystal structure of the 2'-specific and double-stranded RNA-activated interferon-induced antiviral protein 2'-5'-oligoadenylate synthetase (2003), Mol. Cell, 12, 1173-1185.
Organisms: Homo sapiens, Sus scrofa
Protein: isozyme OAS1 [Homo sapiens]; OAS1 (Q29599) (OAS1 (Q29599): isozyme OAS1) [Sus scrofa]
Natural substrates and products: 3 ATP -> pppA2'p5'A2'p5'A + 2 diphosphate [Homo sapiens, Sus scrofa]
Substrates and products: dATP + NAD+ -> ? [Sus scrofa]
Activators (+): dsRNA (2'-5'-oligoadenylate synthases are activated by viral double-stranded RNA in infected cells and initiate a cellular response by synthesizing 2'-5'-oligoadenylates, which in turn activate RNase L. All mammalian OAS proteins require dsRNA for activity ssRNA or DNA does not activate this class of enzymes. The dsRNA activator must be at least 15 nucleotides long, and no modification of the 2'-hydroxyl group is tolerated. OAS1 RNA activation site structure, overview) [Sus scrofa]; viral dsRNA (2'-5'-oligoadenylate synthases are activated by viral double-stranded RNA in infected cells and initiate a cellular response by synthesizing 2'-5'-oligoadenylates, which in turn activate RNase L. All mammalian OAS proteins require dsRNA for activity ssRNA or DNA does not activate this class of enzymes. The dsRNA activator must be at least 15 nucleotides long, and no modification of the 2'-hydroxyl group is tolerated. OAS1 RNA activation site structure, overview) [Homo sapiens]
Inhibitors (-): ATP (substrate inhibition at higher concentrations) [Sus scrofa]
KM: 0.00044 mM for ATP (wild-type OAS1, with ATP as sole substrate, pH and temperature not specified in the publication) [Sus scrofa]; 0.0011 mM for NAD+ (OAS1 mutant S62A, with ATP and NAD+ as substrates, pH and temperature not specified in the publication) [Sus scrofa]; 0.0013 mM for NAD+ (wild-type OAS1, with ATP and NAD+ as substrates, pH and temperature not specified in the publication) [Sus scrofa]; 0.0014 mM for NAD+ (OAS1 mutant S63A, with ATP and NAD+ as substrates, pH and temperature not specified in the publication) [Sus scrofa]; 0.0017 mM for ATP (OAS1 mutant K212A, with ATP as sole substrate, pH and temperature not specified in the publication) [Sus scrofa]
kcat: 0.95 s-1 for ATP (OAS1 mutant K212A, with ATP as sole substrate, pH and temperature not specified in the publication) [Sus scrofa]; 0.99 s-1 for NAD+ (OAS1 mutant S62A, with ATP and NAD+ as substrates, pH and temperature not specified in the publication) [Sus scrofa]; 3.6 s-1 for NAD+ (OAS1 mutant S63A, with ATP and NAD+ as substrates, pH and temperature not specified in the publication) [Sus scrofa]; 3.6 s-1 for NAD+ (wild-type OAS1, with ATP and NAD+ as substrates, pH and temperature not specified in the publication) [Sus scrofa]; 8.1 s-1 for ATP (wild-type OAS1, with ATP as sole substrate, pH and temperature not specified in the publication) [Sus scrofa]
Specific activity: 0.0005 µmol/min/mg (OAS1 mutant R38E/K41E/K59E/R194E/R198E, pH and temperature not specified in the publication) [Sus scrofa]; 0.001 µmol/min/mg (OAS1 mutant R194E/R198E, pH and temperature not specified in the publication) [Sus scrofa]; 0.004 µmol/min/mg (OAS1 mutant R198E, pH and temperature not specified in the publication) [Sus scrofa]; 0.007 µmol/min/mg (OAS1 mutant R198M, pH and temperature not specified in the publication) [Sus scrofa]; 0.016 µmol/min/mg (OAS1 mutant R38E/K41E, pH and temperature not specified in the publication) [Sus scrofa]; 0.05 µmol/min/mg (OAS1 mutant K203E, pH and temperature not specified in the publication) [Sus scrofa]; 0.117 µmol/min/mg (OAS1 mutant K59E, pH and temperature not specified in the publication) [Sus scrofa]; 0.16 µmol/min/mg (OAS1 mutant K41E, pH and temperature not specified in the publication) [Sus scrofa]; 0.17 µmol/min/mg (OAS1 mutant R194E, pH and temperature not specified in the publication) [Sus scrofa]; 0.22 µmol/min/mg (OAS1 mutant R38E, pH and temperature not specified in the publication) [Sus scrofa]; 3.3 µmol/min/mg (OAS1 mutant R245E/K246E, pH and temperature not specified in the publication) [Sus scrofa]; 10.1 µmol/min/mg (wild-type OAS1, pH and temperature not specified in the publication) [Sus scrofa]
Function: evolution (conserved catalytic mechanism for the 2'- and 3'-specific nucleotidyl transferases. specific nucleotidyl transferases. Comparison with structures of other superfamily members indicates that the donor substrates are bound by conserved active site features while the acceptor substrates are oriented by nonconserved regions) [Homo sapiens, Sus scrofa]; malfunction (mutation of the conserved Leu3 and Pro7 and of Cys330, Cys331, and Lys332 reduce enzyme activity) [Homo sapiens]; malfunction (mutation of the conserved Leu3 and Pro7 and of Cys330, Cys331, and Lys332 reduce enzyme activity. Mutants S62A and S63A display Michaelis-Menten kinetics toward NAD+, the kcat of the Ser62Ala mutant is approximately 3fold lower than the kcat for either the wild-type or the S63A mutant) [Sus scrofa]; OAS active site structure with three conserved active site aspartic acid residues, overview [Homo sapiens, Sus scrofa]; physiological function (2'-5'-oligoadenylate synthases are interferon-induced, double-stranded RNA-activated antiviral enzymes which are the only proteins known to catalyze 2'-specific nucleotidyl transfer) [Homo sapiens, Sus scrofa]
Expression: up-regulated (induction by interferon) [Homo sapiens, Sus scrofa]
Variants: K203E (site-directed mutagenesis, the mutant shows reduced activity compared to the wild-type enzyme) [Sus scrofa]; K212A (the mutant has strongly impaired catalytic activity, KM for ATP is increased by almost 4fold relative to that of the wild-type protein, and kcat is decreased by roughly 8fold) [Sus scrofa]; K41E (site-directed mutagenesis, the mutant shows reduced activity compared to the wild-type enzyme) [Sus scrofa]; K59E (site-directed mutagenesis, the mutant shows reduced activity compared to the wild-type enzyme) [Sus scrofa]; R194E (site-directed mutagenesis, the mutant shows reduced activity compared to the wild-type enzyme) [Sus scrofa]; R194E/R198E (site-directed mutagenesis, the mutant shows reduced activity compared to the wild-type enzyme) [Sus scrofa]; R198E (site-directed mutagenesis, the mutant shows reduced activity compared to the wild-type enzyme) [Sus scrofa]; R198M (site-directed mutagenesis, the mutant shows reduced activity compared to the wild-type enzyme) [Sus scrofa]; R245E/K246E (site-directed mutagenesis, the mutant shows reduced activity compared to the wild-type enzyme) [Sus scrofa]; R38E (site-directed mutagenesis, the mutant shows reduced activity compared to the wild-type enzyme) [Sus scrofa]; R38E/K41E (site-directed mutagenesis, the mutant shows reduced activity compared to the wild-type enzyme) [Sus scrofa]; R38E/K41E/K59E/R194E/R198E (site-directed mutagenesis, the mutant is almost inactive) [Sus scrofa]; S62A (the mutant displays a strong substrate inhibition at higher ATP concentrations, more dramatic than that observed for wild-type OAS1) [Sus scrofa]; S63A (the mutant displays a strong substrate inhibition at higher ATP concentrations, more dramatic than that observed for wild-type OAS1) [Sus scrofa]
Crystal structure: OAS1, purified recombinant porcine OAS1, 1.5 mg/ml protein in 50 mM NaCl, 10 mM HEPES, pH 6.8, 0.5 mM EDTA, with 5 mM of iodoacetamide for 30 min at room temperature, then concentrated to 6 mg/ml for crystallization by vapor diffusion, best crystals grow at 20°C in 1:1 drops with a well solution of 30% PEG 2000 MME, 0.2 M ammonium sulfate, and 0.1 M sodium cacodylate at pH 6, X-ray diffraction structure determination and analysis at 2.2 A resolution, molecular replacement [Sus scrofa]; OAS1, X-ray diffraction structure determination and analysis [Homo sapiens]
Cloning: OAS1, expression of wild-type and mutant enzymes in Escherichia coli strain BL21(DE3) [Sus scrofa]
Purification: recombinant wild-type and mutant OAS1 from Escherichia coli strain BL21(DE3) by gel filtration, ammonium sulfate fractionation, heparin affinity chromatography and gel filtration [Sus scrofa]
Names used: 2'-5'-oligoadenylate synthetase [Homo sapiens, Sus scrofa]; OAS [Homo sapiens, Sus scrofa]

Feng, Y.; Yang, K. A comparative study of different types of rabbit 2',5'-oligoadenylate synthetase (1997), Acta Biochim. Biophys. Sin. (Shanghai), 29, 249-250.
Organisms: Oryctolagus cuniculus
Function: the different isozymes may require different conditionss for catalytic reaction and are located in different subcelular locations
Expression: up-regulated (the enzyme has to be induced, induction by NDV or phenylhydrazine enhances expression of different isozymes, overview)
Localisation: cytosol; ribosome
Source tissue: reticulocyte (induced by NDV); spleen
Molecular weight: 40000 Da (isozyme 2); 110000 Da (isozyme 1)
Names used: 2',5'-OASE

Ferbus, D.; Justesen, J.; Besancon, F.; Thang, M. The 2'5' oligoadenylate synthetase has a multifunctional 2',5' nucleotidyl-transferase activity (1981), Biochem. Biophys. Res. Commun., 100, 847-856.
Organisms: Gallus gallus, Homo sapiens, Mus musculus, Oryctolagus cuniculus
Natural substrates and products: 3 ATP -> pppA2'p5'A2'p5'A + 2 diphosphate [Gallus gallus, Mus musculus, Homo sapiens, Oryctolagus cuniculus]; the 2'5' oligoadenylate synthase has a multifunctional 2',5'-nucleotidyl-transferase activity [Oryctolagus cuniculus]; the 2'5' oligoadenylate synthetase has a multifunctional 2',5' nucleotidyl-transferase activity [Gallus gallus, Mus musculus, Homo sapiens]
Substrates and products: 3 CTP -> ? [Mus musculus, Oryctolagus cuniculus]; 3 dATP -> ? [Mus musculus, Oryctolagus cuniculus]; 3 GTP -> ? [Mus musculus, Oryctolagus cuniculus]; 3 UTP -> ? [Mus musculus, Oryctolagus cuniculus]; addition of high concentrations of tRNA (2 mg/ml) does not relieve the absolute dependence on double stranded RNA for 2' adenylation activity and 2'5' oligoadenylate synthetase activity in an extract of human Wish cells [Homo sapiens]; besides accepting AMP, the NAD+ molecule can accept UMP, CMP, GMP and dAMP and probably other NMP catalyzed by the rabbit reticulocyte synthetase, UMP, CMP, and dAMP as well as AMP are incorporated into NAD+ at about half the rate of AMP incorporation into 2'5'-oligoadenylates, overview. A natural RNA, tRNA, can also be used as a primer for the 2' adenylation by both the the mouse L-cell enzyme. NADP+ does not serve as substrate [Mus musculus]; besides accepting AMP, the NAD+ molecule can accept UMP, CMP, GMP, and dAMP and probably other NMP catalyzed by the rabbit reticulocyte synthetase, UMP, CMP, and dAMP as well as AMP are incorporated into NAD+ at about half the rate of AMP incorporation into 2'5' oligoadenylates, overview. A natural RNA, tRNA, can also be used as a primer for the 2' adenylation by both the rabbit reticulocyte enzyme. NADP+ does not serve as substrate [Oryctolagus cuniculus]
Inhibitors (-): presence of a nucleoside triphosphate other than ATP also reduces the rate of 2'5' oligoadenylate formation indicating a competition between ATP and NTP for the donor site [Mus musculus]; presence of a nucleoside triphosphate other than ATP also reduces the rate of 2'5'-oligoadenylate formation indicating a competition between ATP and NTP for the donor site [Oryctolagus cuniculus]; NAD+ [Gallus gallus, Homo sapiens, Mus musculus, Oryctolagus cuniculus]; tRNA [Gallus gallus, Homo sapiens, Mus musculus, Oryctolagus cuniculus]
Function: mechanism responsible for the inhibition of virus replication in interferon treated cells, overview [Mus musculus, Homo sapiens]; physiological function (2'5' oligoadenylate synthase catalyzes the synthesis of a series of 2'5' heteronucleotides with the general structure of pppA(pA)nPN and NAD-NMP. NAD+ acts as an acceptor for 2'-adenylation by the enzyme isolated from interferon treated chicken cell. The requirement for the acceptor site is an AMP group linked in a RpA configuration where R stands for pyrophosphate, NAD+, oligomeric or polymeric primers. NAD+ tRNA may play a regulatory role in 2'5'-oligoadenylates synthesis in the cell) [Gallus gallus]; physiological function (2'5' oligoadenylate synthase catalyzes the synthesis of a series of 2'5' heteronucleotides with the general structure of pppA(pA)nPN and NAD-NMP. The enzyme also catalyzes the 2' adenylation of tRNA. The requirement for the acceptor site is an AMP group linked in a RpA configuration where R stands for pyrophosphate, NAD+, oligomeric or polymeric primers. NAD+ tRNA may play a regulatory role in 2'5'-oligoadenylates synthesis in the cell) [Mus musculus, Homo sapiens]; physiological function (2'5'-oligoadenylate synthase catalyzes the synthesis of a series of 2'5'-heteronucleotides with the general structure of pppA(pA)nPN and NAD-NMP. NAD+ acts as an acceptor for 2'-adenylation by the enzyme isolated from interferon treated chicken cell. The requirement for the acceptor site is an AMP group linked in a RpA configuration where R stands for pyrophosphate, NAD+, oligomeric or polymeric primers. NAD+ tRNA may play a regulatory role in 2'5'-oligoadenylates synthesis in the cell) [Oryctolagus cuniculus]
Expression: up-regulated (induction by interferon) [Gallus gallus, Mus musculus, Homo sapiens, Oryctolagus cuniculus]
Source tissue: cell culture [Gallus gallus]; cell culture (from spleen) [Homo sapiens]; L-929 cell [Mus musculus]; reticulocyte [Oryctolagus cuniculus]; spleen [Homo sapiens]; WISH cell [Homo sapiens]
Temperature optimum: 37 °C (assay at) [Oryctolagus cuniculus]
Names used: 2'5' oligoadenylate synthetase [Gallus gallus, Mus musculus, Homo sapiens, Oryctolagus cuniculus]

Hughes, B.; Srivastava, P.; Muse, D.; Robins, R. 2',5'-Oligoadenylates and related 2',5'-oligonucleotide analogues. 1. Substrate specificity of the interferon-induced murine 2',5'-oligoadenylate synthetase and enzymatic synthesis of oligomers (1983), Biochemistry, 22, 2116-2126.
Organisms: Mus musculus
Natural substrates and products: 3 ATP -> pppA2'p5'A2'p5'A + 2 diphosphate
Substrates and products: 3 1,N6-ethenoadenosine -> ?; 3 2-beta-D-ribofuranosylthiazole-4-carboxamide -> ?; 3 2-chloroadenosine -> ?; 3 3-ribosyladenine -> ?; 3 8-azaadenosine -> ?; 3 8-bromoadenosine -> ?; 3 adenosine -> ?; 3 adenosine 1-oxide -> ?; 3 cytidine -> ?; 3 formycin -> ?; 3 guanosine -> ?; 3 inosine -> ?; 3 ribavirin -> ?; 3 sangivamycin -> ?; 3 toyocamycin -> ?; 3 uridine -> ?; substrate specificity and possible products, overview. Selected nucleoside 5'-triphosphates are converted to 2',5'-oligonucleotides with the following order of efficiency for the nucleoside: 8-azaadenosine > adenosine = 2-chloroadenosine > sangivamycin > toyocamycin > formycin > 3-ribosyladenine > ribavirin > tubercidin > adenosine 1-oxide > 2-beta-D-ribofuranosylthiazole-4-carboxamide > inosine = 1,N6-ethenoadenosine > guanosine > 8-bromoadenosine = uridine > cytidine. Adenosine 5'-(beta,gamma-imidotriphosphate) is no substrate; tubercidin -> ?
Source tissue: L-cell
Names used: 2',5'-oligoadenylate synthetase

Suhadolnik, R.; Flick, M.; Mosca, J.; Sawada, Y.; Doetsch, P.; Vonderheid, E. 2',5'oligoadenylate synthetase from cutaneous T-cell lymphoma: biosynthesis, identification, quantitation, molecular size of the 2',5'oligoadenylates, and inhibition of protein synthesis (1983), Biochemistry, 22, 4153-4158.
Organisms: Homo sapiens
Natural substrates and products: whereas only two 2',5'-adenylates that inhibit protein synthesis (i.e., trimer and tetramer) are synthesized by normal peripheral blood mononuclear cells, trimer, tetramer, pentamer, and hexamer are synthesized by peripheral blood mononuclear cells from cutaneous T-cell lymphomas
Metals and ions: Mg2+ (required)
Function: physiological function (synthesis of higher molecular weight 2',5'-adenylates is that in vitro protein synthesis is inhibited 30% by a 2500fold dilution of the 2',5'-oligoadenylates synthesized by 2',5'-oligoadenylate synthetase in peripheral blood mononuclear cells cell-free extracts from cutaneous T-cell lymphoma, whereas a 2500fold dilution of the 2',5'-oligoadenylates from normal peripheral blood mononuclear cells is not inhibitory. No appreciable difference in 2',5'-oligoadenylate synthetase activity occurs between T-cells and non-T-cells from cutaneous T-cell lymphomas)
Source tissue: lymphoma cell (cutaneous T-cell lymphoma); mononuclear cell (peripheral blood mononuclear cells from healthy persons, and obtained from cutaneous T-cell lymphomas); T-lymphocyte (no appreciable difference in 2',5'-oligoadenylate synthetase activity is found between T-cells and non-T-cells from cutaneous T-cell lymphomas, increased activity of 2'5'-oligoadenylate synthetase in PBMC from cutaneous T-cell lymphomas forming tetramer, pentamer, and hexamer products)
Variants: up (induction by interferon)
pH optimum: 7.5 (assay at)
Temperature optimum: 30 °C (assay at)
Names used: 2',5'-An synthetase; 2',5'oligoadenylate synthetase; ATP(2',5')-oligo(A) adenylyltransferase

Hovanessian, A.; Justesen, J. The human 2'-5' oligoadenylate synthetase family: unique interferon-inducible enzymes catalyzing 2'-5' instead of 3'-5' phosphodiester bond formation (2007), Biochimie, 89, 779-788.
Organisms: Homo sapiens
Protein: isozyme OAS1, two forms of isozyme OAS2, and isozyme OAS3
Substrates and products: isozyme OAS1 is specific for ATP, but isozyme OAS2 shows broad substrate specificity accepting diverse nucleotide triphosphates as donor substrates that give several products, overview. Isozymes OAS1 and OAS2 produce 2-5A oligomers, while isozyme OAS3 produces 2-5A dimers. GTP is an alternative substrate for the 2'-5'OAS, as donor as well as acceptor molecule. Nevertheless, competition experiments of GTP versus ATP points out that GTP exhibits a much higher affinity for the donor site of OAS than for the acceptor one. A monomeric OAS-like protein, OASL, is catalytically inactive; n ATP -> pppA(2'p5'A)n + 2 diphosphate (reaction of OAS1); NTP + pppA2'p5'A -> pppA2'p5'Ap2'p5'N + 2 diphosphate (reaction of OAS2, broad spectrum of accepted donor substrates, including ATP, GTP, CTP, UTP, ITP, and their deoxy variants, overview); NTP + RpA -> RpA2'p5'N + 2 diphosphate (reaction of OAS3, broad spectrum of accepted donor substrates, including ATP, GTP, CT, UTP, ITP, and their deoxy variants, and of acceptor substrates including tRNA, A5'ppp5''A, A5'pppp5''A, NAD+, and polyA, overview)
Activators (+): dsRNA (the enzyme is dependent on dsRNA, activation of isozyme OAs3 by 0.001 mg/ml, and of isozymes AS1 and OAS2 by 0.1 mg/ml, at optimals pH values)
Function: the active site is composed of three aspartic acids, Asp76, Asp78, and Asp148, and two domains found right after the dsRNA binding regions constituting a catalytic groove on the opposite face of the protein, which has the form of an erythrocyte, where the two ends are close; physiological function (2'-5'OASs are initially described as important components of the antiviral action of interferon. But the structural and functional complexity of the human 2'-5'OAS family implying that these proteins may have distinct roles in the cell. 2'-5'OAS forms 2-5A molecules that activate the latent endoribonuclease. The RNAse L. OAS1 and OAS2 mediate resistance to virus infections, OAS3 appears to confer sensitivity to dsRNA-induced apoptosis via a mechanism that does not require the synthesis of 2-5A)
Expression: up-regulated (induction by interferon)
Localisation: three distinct forms of 2'-5'OAS exist in human cells, that show distinct subcellular localizations; nucleus (association of this form of OAS with membranes of the nuclear envelope and the rough endoplasmic reticulum); ribosome (OAS3 is mainly associated with the ribosomal fraction); rough endoplasmic reticulum (association of this form of OAS with membranes of the nuclear envelope and the rough endoplasmic reticulum)
Variants: substitutions of amino acids in front of the P-loop of Lys42 and Lys60 as well as that of Arg195 reduce the 2'-5'OAS activity at least 50fold. Furthermore substitutions in the Lys199 and Lys204 reduce the activity more than a 1000fold
Subunits: dimer (2 * 56000-59000, isozyme OAS2, two dimers form a tetramer, SDS-PAGE); homotetramer (4 * 56000-59000, isozyme OAS1, SDS-PAGE); three distinct forms of 2'-5'OAS exist in human cells, small, medium, and large, which contain one, two, and three OAS units, respectively, and are encoded by distinct genes clustered on the 2'-5OAS locus on human chromosome 12. The monomeric OAS-like protein, OASL, is catalytically inactive; trimer (3 * 56000-59000, isozyme OAS3, SDS-PAGE)
Molecular weight: 160000 Da (dimeric isozyme OAS2, gel filtration); 180000 Da (tetrameric isozyme OAS1, gel filtration)
pH optimum: 6.6 (isozyme OAS2); 7.5 (isozyme OAS3)
Cloning: three distinct forms of 2'-5'OAS exist in human cells, small, medium, and large, which contain one, two, and three OAS units, respectively, and are encoded by distinct genes, clustering of the genes encoding OAS1, OAS2, OAS3 and OASL on human chromosome 12q24.2, genetic organization, expression of isozyme OAS3 and the two forms of OAS2 in HeLa cells, expression of recombinant OAS2 in insect cells
Names used: 2'-5' oligoadenylate synthetase; 2'-5'OAS; OAS1; OAS2; OAS3

Hartmann, R.; Walko, G.; Justesen, J. Inhibition of 2'-5' oligoadenylate synthetase by divalent metal ions (2001), FEBS Lett., 507, 54-58.
Organisms: Homo sapiens
Protein: p42 isoform of OAS1 and the p69 isoform of OAS2
Natural substrates and products: 3 ATP -> pppA2'p5'A2'p5'A + 2 diphosphate
Metals and ions: Mg2+ (the catalysis of 2'-5'-oligoadenylate synthesis is strictly dependent on double-stranded RNA and magnesium ions); Mn2+ (activates, can substitute for Mg2+); the enzyme activity is not affected by Ca2+ ions
Activators (+): dsRNA (the catalysis of 2'-5'-oligoadenylate synthesis is strictly dependent on double-stranded RNA and magnesium ions)
Inhibitors (-): Co2+ (moderate inhibition); Cu2+ (strong inhibition); Fe2+ (strong inhibition); Ni2+ (moderate inhibition); Zn2+ (strong inhibition, zinc ions can control the oligomerisation by enhancing the formation of tetrameric forms of OAS1p42)
Ki: inhibition kinetics with Zn2+
IC50: 0.021 mM for Zn2+ (OAS2p69, pH 7.5, 37°C); 0.099 mM for Zn2+ (OAS1p42, pH 7.5, 37°C)
Function: OAS1 is the small form and OAS2 is the medium form of the human interferon-induced 2'-5'-oligoadenylate synthases
Expression: up-regulated (induction by interferon)
Subunits: zinc ions can control the oligomerisation by enhancing the formation of tetrameric forms of OAS1p42; tetramer
pH optimum: 7.5 (assay at)
Temperature optimum: 37 °C (assay at)
Cloning: functional expression of p42 isoform of OAS1 and the p69 isoform of OAS2 in insect cells
Names used: 2'-5' oligoadenylate synthetase

Behera, A.; Kumar, M.; Lockey, R.; Mohapatra, S. 2'-5' oligoadenylate synthetase plays a critical role in interferon-gamma inhibition of respiratory syncytial virus infection of human epithelial cells (2002), J. Biol. Chem., 277, 25601-25608.
Organisms: Homo sapiens
Function: malfunction (cells transfected with 25 AS antisense oligonucleotides inhibit the antiviral effect of IFN-gamma); physiological function (2'-5' oligoadenylate synthase plays a critical role in interferon-gamma inhibition of respiratory syncytial virus infection of human epithelial cells. Respiratory syncytial virus, RSV, associated with bronchiolitis and asthma, is resistant to the antiviral effects of type-I interferons, but not IFN-gamma, molecular mechanism involving the 2',5'-oligoadenylate synthetase, overview)
Source tissue: A-549 cell; epithelial cell; HEp-2 cell
Names used: 2'-5' oligoadenylate synthetase

Kajaste-Rudnitski, A.; Mashimo, T.; Frenkiel, M.; Guenet, J.; Lucas, M.; Despres, P. The 2',5'oligoadenylate synthetase 1b is a potent inhibitor of West Nile virus replication inside infected cells (2006), J. Biol. Chem., 281, 4624-4637.
Organisms: Mus musculus
Protein: gene oas1b encoding isozyme Oas1b
Function: physiological function (The 2,5'-oligoadenylate synthetase proteins associated with endoribonuclease RNase L are components of the interferon-regulated OAS/RNase L system, which is an RNA decay pathway known to play an important role in the innate antiviral immunity. Critical role for the 1b isoform of the mouse Oas1b gene in resistance to West Nile virus, WNV, infection in vivo, molecular basis for the sensitivity of WNVto the Oas1b antiviral pathway, overview. Antiviral action of Oas1b is essentially restricted to the early stages in virus life cycle. Inability of WNV to productively infect the Oas1b-expressing cells is attributable to a dramatic reduction in positive-stranded viral RNA level)
Expression: up-regulated (induction by interferon)
Cloning: stable Oas1b protein overexpression under the control of the Tet-Off expression system in a mouse fibroblastic cell line, MEF/3T3.Tet-Off. The murine cells respond to Oas1b expression by efficiently inhibiting WNV viral replication
Names used: 2',5'oligoadenylate synthetase 1b; OAS

Meng, H.; Deo, S.; Xiong, S.; Dzananovic, E.; Donald, L.; Van Dijk, C.; McKenna, S. Regulation of the interferon-inducible 2'-5'-oligoadenylate synthetases by adenovirus VAI RNA (2012), J. Mol. Biol., 422, 635-649.
Organisms: Homo sapiens
Metals and ions: Mg2+ (required)
Activators (+): viral RNA VAI (sequences and secondary structures of adenovirus VAI dsRNAs, overview. Highly structured RNA, VAI, positively regulates the activity of the interferon-induced 2'5'-oligoadenylate synthase, which typically represents a key mechanism whereby host-cell protein translation is attenuated in response to foreign dsRNA. In the contrary, with other cell proteins, RNA VAI, after processing by the RNA silencing machinery, inhibits the innate immune response via a series of interactions with specific protein partners. OAS1:VAI complex stoichiometry and kinetics, overview. The RNA 5'-end phosphorylation state is important in the activation or inhibition of OAS enzymes. While full-length VAI does indeed activate OAS1 in vitro, the Dicer-truncated molecule lacking the terminal stem has the opposite effect, and this is the physiologically important response, overview)
Function: three major forms of OAS proteins in human cells: 40/46-kDa small isoforms, OAS1, 69/71-kDa medium isoforms, OAS2, and a 100-kDa large isoform, OAS3; physiological function (highly structured RNA, VAI, is able to positively regulate the activity of the interferon-induced 2'5'-oligoadenylate synthase, a processed version of VAI lacking the terminal stem behaves as a pseudo-inhibitor of OAS1. The RNA 5'-end phosphorylation state is important in the activation or inhibition of OAS enzymes. While full-length VAI activates OAS1 in vitro, the Dicer-truncated molecule lacking the terminal stem has the opposite effect, and this is the physiologically important response)
Expression: up-regulated (induction by interferon)
Subunits: x * 42000, OAS1, SDS-PAGE; three isozymes of different sizes, the core OAS unit adopts a bilobal conformation in which the catalytic core is located at the junction between the N- and C-terminal domains
Molecular weight: 42000 Da (x * 42000, OAS1, SDS-PAGE)
Temperature optimum: 37 °C (assay at)
Cloning: expression of tagged isozyme OAS1 in Escherichia coli
Purification: recombinant tagged isozyme OAS1 from Escherichia coli, cleavage of the tag
Names used: 2'-5'-oligoadenylate synthetase; OAS

Schroeder, H.; Natalio, F.; Wiens, M.; Tahir, M.; Shukoor, M.; Tremel, W.; Belikov, S.; Krasko, A.; Mueller, W. The 2'-5'-oligoadenylate synthetase in the lowest metazoa: isolation, cloning, expression and functional activity in the sponge Lubomirskia baicalensis (2008), Mol. Immunol., 45, 945-953.
Organisms: Lubomirskia baikalensis
Protein: freshwater sponge, collected in Lake Baikal (Russia) from an unpolluted, natural site near the village of Listvianka, gene LB2-5OAS
Activators (+): dsRNA (double-stranded RNA, synthetic poly(I:C), an allosteric activator of the latent (2-5)A synthetase)
Function: physiological function (the enzyme is part of the (2-5)A synthetase antiviral protection system of the sponge)
Expression: up-regulated (induction of sponge (2-5)A synthetase in response to poly(I:C))
Source tissue: highest expression of the gene occurs in cells surrounding the aquiferous canals
Subunits: x * 35748, seuence calculation, x * 35000, SDS-PAGE
Molecular weight: 35000 Da (x * 35748, seuence calculation, x * 35000, SDS-PAGE); 35748 Da (x * 35748, seuence calculation, x * 35000, SDS-PAGE)
pI: 8.12 (sequence calculation)
Cloning: gene LB2-5OAS, DNA and amino acid sequence determination and analysis, phylogenetic analysis, expression of myc- and His-tagged enzyme in Escherichhia coli
Purification: recombinant myc- and His-tagged enzyme from Escherichhia coli by use of poly(I:C)-iron oxide nanoparticles
Names used: (2-5)A synthetase; 2'-5'-oligoadenylate synthetase

Truve, E.; Aaspollu, A.; Honkanen, J.; Puska, R.; Mehto, M.; Hassi, A.; Teeri, T.; Kelve, M.; Seppaenen, P.; Saarma, M. Transgenic potato plants expressing mammalian 2'-5' oligoadenylate synthetase are protected from potato virus X infection under field conditions (1993), Nat. Biotechnol., 11, 1048-1052.
Organisms: Rattus norvegicus
Protein: Oas1a (Q05961) (OAS1A)
Source tissue: hippocampus
Subunits: x * 43000, about, OAS1A, sequence calculation
Molecular weight: 43000 Da (x * 43000, about, OAS1A, sequence calculation)
Cloning: expression in transgenic Solanum tuberosum plants using the Agrobacterium tumefaciens transfection system, the transformed plants show increased resistance against potato virus X, virus concentration is much lower in leaves and tubers compared to wild-type plants, the virus concentrations are almost that low in transgenic plants expressing the potato virus X coat protein
Names used: 2'-5' oligoadenylate synthetase; 2-5A synthetase; OAS1A

Paeri, M.; Kuusksalu, A.; Lopp, A.; Kjaer, K.H.; Justesen, J.; Kelve, M. Enzymatically active 2,5-oligoadenylate synthetases are widely distributed among Metazoa, including protostome lineage (2014), Biochimie, 97, 200-209.
Organisms: Tedania ignis
Protein: U5XFV4
Substrates and products: 2 ATP -> pppA2'p5'A + diphosphate (product: synthesis of 2-5A dimer, trimer and tetramer with the prevalence of dimer among reaction products); 3 ATP -> pppA2'p5'A3'p5'A + 2 diphosphate (product: enzyme synthesizes triadenylates with the first linkage being a 2',5'-phosphodiester bond and the second one being a 3',5'-bond. The ratio of products containing 2',5'-linkage to the products with 3',5'-linkage is 2.4 in the presence of 100 mg/ml poly(I)poly(C)); enzyme polymerizes ATP into 2',5'-linked and 3'-5'-linked oligoadenylates in the presence of synthetic dsRNA poly(I)poly(C). The presence of dsRNA is required
Subunits: x * 34700, calculated
Molecular weight: 34700 Da (x * 34700, calculated)
Names used: OAS